epicatechin gallate
organism not stated, Comparative Toxicogenomics Database, MeSH C062669

Epicatechin gallate results in decreased activity of protein:
- ELAVL3 (PMID 19192392)
- PREP (PMID 10923840)
- RNASE1 (PMID 16884715)

Interactions in context:
- [Copper binds to epicatechin gallate] which results in decreased activity of RNASE1 protein (PMID 16884715)
- epicatechin gallate inhibits the reaction [XDH protein alternative form results in increased chemical synthesis of Uric Acid] (PMID 19231354)
- epicatechin gallate inhibits the reaction [XDH protein alternative form results in increased reduction of bis(2,9-dimethyl-1,10-phenanthroline)copper(II)] (PMID 19231354)
